AmbB (ambB, PA2305)

Organism: Pseudomonas aeruginosa PAO1
General function: metabolic process
Specific function: catalytic activity

Gene Ontology:
Function: catalytic activity
Process: metabolic process